Organism: Bacillus subtilis 168
Source: SubtiWiki functional category

Genes and their functions:
- bioA (BSU_30230): biosynthesis of biotin
   product: lysine-8-amino-7-oxononanoate aminotransferase
   EC: 2.6.1.62
   reaction: 8-amino-7-oxononanoate + L-lysine => (S)-2-amino-6-oxohexanoate + 7,8-diaminononanoate (according to UniProt)
   cofactors: PLP (according to UniProt)
- bioB (BSU_30200): biosynthesis of biotin
   product: biotin synthase
   EC: 2.8.1.6
   reaction: [sulfur carrier]-SH + dethiobiotin + 2 reduced [2Fe-2S]-[ferredoxin] + 2 S-adenosyl-L-methionine => 2 5'-deoxyadenosine + [sulfur carrier]-H + biotin + 2 L-methionine + 2 oxidized [2Fe-2S]-[ferredoxin] (according to UniProt)
   cofactors: Fe-S cluster [PMID 29292548]
- bioD (BSU_30210): biosynthesis of biotin
   product: dethiobiotin synthase
   EC: 6.3.3.3
   reaction: 7,8-diaminononanoate + ATP + CO2 = ADP + dethiobiotin + 3 H+ + phosphate (according to UniProt)
- bioF (BSU_30220): biosynthesis of biotin
   product: 8-amino-7-oxononanoate synthase
   EC: 2.3.1.47
   reaction: pimeloyl-CoA + L-alanine = 8-amino-7-oxononanoate + CoA + CO2 [PMID 29054876]
   cofactors: PLP (according to UniProt)
- bioI (BSU_30190): biosynthesis of biotin
   product: cytochrome P450 enzyme
   reaction: formation of pimelic acid via a multiple-step oxidative cleavage of long-chain fatty acids; C2-C8-saturated long-chain fatty acyl-[ACP] + 3 O2 + 2 reduced [flavodoxin] => fatty aldehyde + 3 H+ + 3 H2O + 2 oxidized [flavodoxin] + pimeloyl-[ACP] (according to UniProt)
- bioW (BSU_30240): biosynthesis of biotin
   product: pimeloyl-CoA synthase
   EC: 6.2.1.14
   reaction: ATP + CoA + heptanedioate => AMP + diphosphate + heptanedioyl-CoA (according to UniProt)
- birA (BSU_22440): regulation of biotin synthesis, addition of biotin to proteins
   product: trigger enzyme
   EC: 6.3.4.15
   reaction: transcriptional repressor of the bioW-bioA-bioF-bioD-bioB-bioI-ytbQ operon [PMID 8763940, 8892842] '; ATP + biotin + L-lysyl-[protein] => AMP + diphosphate + H+ + N6-biotinyl-L-lysyl-[protein] (according to UniProt)
   effectors: biotinoyl-5'-AMP acts as co-repressor for DNA binding [PMID 28466579]
   localization: cytoplasm (according to Swiss-Prot)
   essential: yes

This is the category Biosynthesis/ acquisition of biotin

Parent categories: Metabolism > Additional metabolic pathways > Biosynthesis of cofactors
